# Hpgds (Hematopoietic prostaglandin D synthase, Q9JHF7), Mus musculus

Lipid metabolism enzyme curated in SwissLipids (SLP:000000829). Curated reactions: 1.

1. Prostaglandin H2 => Prostaglandin D2 (RHEA:10601)